Reaction: L-Fuconate <-> H2O + 2-Dehydro-3-deoxy-L-fuconate (SABIO-RK)

Xanthomonas campestris: L-fuconate dehydratase (EC 4.2.1.68), XCC4069 (Q8P3K2). Source: Evolution of Enzymatic Activities in the Enolase Superfamily: l-Fuconate Dehydratase from Xanthomonas campestris (PMID 17144652).
  L-Fuconate => H2O + 2-Dehydro-3-deoxy-L-fuconate; recombinant; pH 7.5, 25 °C; kcat 15 ± 0.2 s^-1, Km(L-Fuconate) 0.00033 ± 6e-05 M, kcat/Km(L-Fuconate) 4.5e+04 M^-1 s^-1